Kinetic measurements of one enzymatic reaction
Arabidopsis thaliana: long-chain-alcohol oxidase (EC 1.1.3.20).
  forward direction; rate law Michaelis-Menten; recombinant; pH 8.5; concentration(1,16-Hexadecanediol) 0 to 0.001 M, Km(1,16-Hexadecanediol) 0.000245 ± 1e-05 M
Lotus japonicus: long-chain-alcohol oxidase (EC 1.1.3.20).
  forward direction; rate law Michaelis-Menten; recombinant; pH 8.5; concentration(1,16-Hexadecanediol) 0 to 0.001 M, Km(1,16-Hexadecanediol) 1.94e-05 ± 1.5e-06 M
Also curated for: Arabidopsis thaliana EC 1.1.3.20 long-chain-alcohol oxidase (PMID 18396913); Lotus japonicus EC 1.1.3.20 long-chain-alcohol oxidase (PMID 18396913).

Reaction: O2 + 1,16-Hexadecanediol <-> H2O2 + 16-Hydroxyhexadecanal (SABIO-RK)
MetaNetX Reaction: MNXR172377